MNXR131037: carbonyl reductase (NADPH)

Reaction: Unknown (MNXM1104963) + NADP(+) (MNXM5) = prostaglandin E1 (MNXM730388) + NADPH (MNXM738702)
Not balanced or not checked.
Compounds:
- Unknown (MNXM1104963; sabiorkM:7)
- NADP(+) (MNXM5; chebi:58349), C21H25N7O17P3, charge -3, SMILES NC(=O)C1=CC=C[N+]([C@@H]2O[C@H](COP(=O)([O-])OP(=O)([O-])OC[C@H]3O[C@@H](N4C=NC5=C4N=CN=C5N)[C@H](OP(=O)([O-])[O-])[C@@H]3O)[C@@H](O)[C@H]2O)=C1
- prostaglandin E1 (MNXM730388; chebi:57397), C20H33O5, charge -1, SMILES CCCCC[C@H](O)/C=C/[C@H]1[C@H](O)CC(=O)[C@@H]1CCCCCCC(=O)[O-]
- NADPH (MNXM738702; chebi:57783), C21H26N7O17P3, charge -4, SMILES NC(=O)C1=CN([C@@H]2O[C@H](COP(=O)([O-])OP(=O)([O-])OC[C@H]3O[C@@H](N4C=NC5=C4N=CN=C5N)[C@H](OP(=O)([O-])[O-])[C@@H]3O)[C@@H](O)[C@H]2O)C=CC1
EC numbers: 1.1.1.184 (carbonyl reductase (NADPH))

The same reaction in each source database:
- SABIO-RK 12051: H+ + NADPH + (13E)-(15S)-11alpha,15-Dihydroxy-9-oxoprost-13-enoate = Unknown + NADP+
